allopregnan-20 alpha-ol-3-one
Sus scrofa, Comparative Toxicogenomics Database, MeSH C028952

Effects on cell and tissue processes:
- [deoxynivalenol affects regulation of metabolic process] which results in increased abundance of allopregnan-20 alpha-ol-3-one, in Serum (PMID 35307453)
